Relations of Homo sapiens D-serine zwitterion in HumanCyc, through Pathway Commons
The pairs below are inferred automatically from reactions and complexes. Any citations are for those, not for the pair itself.

D-serine zwitterion is produced from L-serine zwitterion.